Organism: Escherichia coli K-12
EC: 1.2.1.12
Copies in the complex: 4

Reactions catalysed
D-Glyceraldehyde 3-phosphate + NAD + Phosphate => Glyceric acid 1,3-biphosphate + NADH + Hydrogen Ion
Glyceric acid 1,3-biphosphate + NADH + Hydrogen Ion => NAD + Phosphate + D-Glyceraldehyde 3-phosphate

Enzyme or complex: Glyceraldehyde 3-phosphate dehydrogenase (Glyceraldehyde-3-phosphate dehydrogenase A, gapA, UniProt P0A9B2)